Organism: Homo sapiens
Source: DIANA-TarBase

Experimentally supported targets (342):
FAM43A, LSS, CCNT2, PIP4K2B, AVEN, ATL2, DCTN4, MFSD11, FAF2, NID1, SP3, LRRC8D, USP34, PRKDC, SPATA13, STRIP1, CLN8, PRRC2C, IQCB1, B4GALT4, MLXIP, GALNT2, RORA, CUL5, ZNF521,
CAPRIN1, SAMD4A, AFF4, MAP3K7, ERLIN1, RPA2, C6orf136, KLHL5, TSPAN2, HAS2, TPM4, ELL2, ZNF354C, MAFG, CRMP1, TRIM23, PAPOLA, GIGYF1, BRWD3, SEC23A, DHX36, CHD9, AKT1S1, FAM120A, IPO7,
PLXNC1, RHOB, SPAG9, VEGFC, CELF3, TP53INP1, CHORDC1, UBE2V2, CMTR2, SFT2D2, ZBTB18, TP53, SOX4, PLA2G12A, NDEL1, PIGA, TRIAP1, GLS, FCHSD2, YWHAG, ZNF33A, LMBR1, BRWD1, TMCC1, GNA13,
CCDC43, BRD4, EML4, SIAH1, SEC24A, TLCD4, TRIP12, UBE3C, ZNF791, SURF4, JADE3, AVL9, SRSF11, GFPT2, TPRG1L, CTHRC1, BIRC3, USP46, AHNAK, RNF138, SNTB2, SEMA3A, LNPEP, DDIT4, NIPBL,
MAN1A2, KLHDC2, ZC3H12C, RAP2B, PPP3CA, BRCA2, KIAA0040, RBM6, CYFIP2, IKZF2, TMEM87B, CCDC47, NT5DC3, SPCS3, UBA6, PLAGL2, TASOR2, TRIM44, CPE, ATXN7L3B, AHR, ZNF480, STK35, PTPN3, KLF9,
NUP35, ZCCHC14, H6PD, SCML1, SOCS3, DCUN1D3, UBE2K, CDK6, PRPF6, ARLN, SYNGR3, TET3, MTRNR2L6, ANKRA2, ASB1, RAB32, MIB1, C2CD2, FRMD6, PICALM, HABP4, ZFX, INSIG1, DMAC2, SLC35D1,
PER2, ZNF207, MYSM1, PREPL, AGO2, C2CD3, HSPA5, PDGFRB, BCL6, TFPI2, WDFY2, PDSS2, SEC23IP, TAOK3, RHEBL1, TSPYL4, CDC27, PRRX1, TMEM182, PLAA, NEUROD1, CD226, RBM12B, SAMTOR, NOVA1,
CUL2, RAC1, YWHAZ, SMARCA5, RNF220, LEMD3, SLC41A2, GARRE1, MTRNR2L10, PPWD1, DDAH1, ASH1L, HLA-DRA, NEDD4, OSBPL3, SMG1, SUCO, CD99, GFM1, SEC31A, ZDHHC21, XPOT, SSR3, RCOR3, SLC12A6,
ABCA12, DPY19L3, EEA1, PCLAF, SRSF7, PDE7A, PSMB1, LCOR, HBS1L, GCNT3, RASGRP3, CCDC71L, BIRC2, GPX3, TMEM131, NAV1, RAB11A, RER1, PWWP3A, FBXO45, PGM1, MTRNR2L3, GIGYF2, TENT5A, EPG5,
IFNGR2, MIGA2, TMEM184C, GALNT1, SMARCAD1, XPO1, ARHGEF28, RNF122, RIOK3, PANK3, BDKRB2, REV3L, GALNT7, PPP2R1B, DYNLT1, GNPDA1, PPP2R2D, CAMK2D, ADRA2A, ELOVL5, TASOR, NOTCH1, AMOTL1, RNF168, XRN1,
SLC20A1, RASA2, HSP90AA1, GALNT3, ARID4B, RCOR1, DENND4C, TRAPPC2, CNNM4, E2F7, BAZ2B, RRM2, ARID5B, EEF1A1, RASA1, ETAA1, NR3C1, POLR1A, DDX5, PHF10, GLCCI1, DPYSL2, RGS1, TNRC6A, CASP4,
H3-3B, FNDC3A, CAPZA1, PHTF2, ALDH2, PHF20, PRDM1, SH2B3, PHACTR2, NDUFS2, PDP2, AHI1, TECPR1, PARP1, STK17B, PABPC1, PLBD2, AP3B1, DENND5B, TM4SF1, PFN2, SSBP2, ZCCHC2, JUNB, IGF2R,
SLC25A36, NAPG, CARNMT1, DGKH, BTRC, HYCC1, CXCL6, CMAS, LHFPL2, SIDT2, ZBTB7A, RASD1, ZNF100, CFL2, RRAGD, WDR5, DLG5, SOCS1, FUCA1, FHIP2A, ZBTB25, SLCO5A1, JPT2, ZNF516, MYH9,
SFXN1, FBXO30, CPT2, ZNF746, GNAI2, SERINC3, RAI14, ASAP2, BTLA, GOLGA8B, BCL10, TAOK1, MICAL2, RALGPS2, PHLDB2, URGCP, FAP

microRNA: hsa-miR-30e-5p
